Gadd45gip1 (MGI:MGI:1914947)
Organism: Mus musculus
Type: Gene Ontology causal activity model

Annotated activities:
- Gadd45gip1 has mitochondrial ribosome binding [PMID 25883318]
- Gadd45gip1 acts causally upstream of or within positive regulation of oxidative phosphorylation [PMID 25883318]
- Gadd45gip1 acts causally upstream of or within positive regulation of cell population proliferation [PMID 25883318]
- Gadd45gip1 has protein binding; input Cimap2 [PMID 25883318]
Other statements:
- Gadd45gip1 (located in mitochondrion) [PMID 18614015]